EC 4.3.1.17: L-serine ammonia-lyase

Other names: L-hydroxyaminoacid dehydratase; L-serine deaminase; L-serine dehydratase; L-serine hydro-lyase (deaminating); serine deaminase
Class: Lyases (EC 4.-.-.-) > Carbon-nitrogen lyases (EC 4.3.-.-) > Ammonia-lyases (EC 4.3.1.-)
Reaction catalysed:
- L-serine = pyruvate + NH4(+)
Rhea reactions: L-serine = pyruvate + NH4(+) (RHEA:19169)
Comments:
- The reaction catalyzed by both types of enzymes involves the initial elimination of water to form an enamine intermediate (hence the enzyme's original classification as EC 4.2.1.13) followed by tautomerization to an imine form and hydrolysis of the C-N bond.
- The latter reaction, which can occur spontaneously, is also be catalyzed by EC 3.5.99.10.
- This reaction is also carried out by EC 4.3.1.19 from a number of sources.
- Formerly EC 4.2.1.13.
Cofactors recorded on its proteins: pyridoxal 5'-phosphate (33), [4Fe-4S] cluster (17), Mg(2+) (9), Mn(2+) (9), Ca(2+) (9)
Pathways recorded on its proteins:
- Carbohydrate biosynthesis; gluconeogenesis (28)
- Amino-acid degradation; L-threonine degradation via propanoate pathway; propanoate from L-threonine (5)
- Amino-acid biosynthesis; L-isoleucine biosynthesis; 2-oxobutanoate from L-threonine (3)
- Amino-acid degradation; L-threonine degradation via propanoate pathway (1)

Swiss-Prot proteins (50 in 34 organisms):
- Anaerotignum propionicum (Clostridium propionicum): P80212, P80213
- Arabidopsis thaliana (Mouse-ear cress): SR (Q2PGG3)
- Bacillus subtilis (strain 168): sdaAA (O34607), sdaAB (O34635)
- Bos taurus (Bovine): SDS (Q0VCW4), SRR (A0JNI4)
- Dictyostelium discoideum (Social amoeba): sds (Q86B06), srr (Q54HH2)
- Escherichia coli (strain K12): sdaA (P16095), sdaB (P30744), tdcB (P0AGF6), tdcG (P42630)
- Escherichia coli O157:H7: tdcB (P0AGF8)
- Escherichia coli O6:H1 (strain CFT073 / ATCC 700928 / UPEC): tdcB (P0AGF7)
- Geobacter sulfurreducens (strain ATCC 51573 / DSM 12127 / PCA): tdcB (Q74FW6)
- Haemophilus influenzae (strain ATCC 51907 / DSM 11121 / KW20 / Rd): sdaA (P71349)
- Helicobacter pylori (strain ATCC 700392 / 26695) (Campylobacter pylori): sdaA (P56072)
- Helicobacter pylori (strain J99 / ATCC 700824) (Campylobacter pylori J99): sdaA (Q9ZMU7)
- Homo sapiens (Human): SDS (P20132), SDSL (Q96GA7), SRR (Q9GZT4)
- Latilactobacillus sakei (Lactobacillus sakei): sdhA (Q48838)
- Mus musculus (Mouse): Sds (Q8VBT2), Sdsl (Q8R238), Srr (Q9QZX7)
- Mycobacterium bovis (strain ATCC BAA-935 / AF2122/97): sdaA (P66774)
- Mycobacterium tuberculosis (strain ATCC 25618 / H37Rv): sdaA (P9WGT5)
- Mycobacterium tuberculosis (strain CDC 1551 / Oshkosh): sdaA (P9WGT4)
- Oryza sativa subsp. indica (Rice): OsI_16936 (A2XWA9)
- Oryza sativa subsp. japonica (Rice): SERR (Q7XSN8)
- Peptoniphilus asaccharolyticus (Peptostreptococcus asaccharolyticus): sdhA (P33073), sdhB (P33074)
- Rattus norvegicus (Rat): Sds (P09367), Sdsl (A0A6N3IN21), Srr (Q76EQ0)
- Saccharomyces cerevisiae (Baker's yeast): SDL1 (P0CF23)
- Saccharomyces cerevisiae (strain ATCC 204508 / S288c) (Baker's yeast): CHA1 (P25379), SDL1 (P0CF22), YIL168W (P0CF21)
- Saccharomyces cerevisiae (strain AWRI1631) (Baker's yeast): SDL1 (B5VKE8)
- Saccharomyces cerevisiae (strain Lalvin EC1118 / Prise de mousse) (Baker's yeast): SDL1 (C8ZAU6)
- Saccharomyces cerevisiae (strain RM11-1a) (Baker's yeast): SDL1 (B3LU13)
- Saccharomyces cerevisiae (strain YJM789) (Baker's yeast): SDL1 (A6ZVB1)
- Salmonella typhimurium (strain LT2 / SGSC1412 / ATCC 700720): tdcB (P11954)
- Schizosaccharomyces pombe (strain 972 / ATCC 24843) (Fission yeast): sry1 (O59791)
- Shigella flexneri: tdcB (P0AGF9)
- Solanum lycopersicum (Tomato) (Lycopersicon esculentum): TD2 (P25306)
- Streptomyces coelicolor (strain ATCC BAA-471 / A3(2) / M145): sdaA (O86564)
- Thermotoga maritima (strain ATCC 43589 / DSM 3109 / JCM 10099 / NBRC 100826 / MSB8): TM_0356 (Q9WYJ1)
